Category: SUMO
Organism: Homo sapiens
Source: UniProt family, subfamily

Members (5):
SUMO1, SUMO1P1, SUMO2, SUMO3, SUMO4